Pathway figure: Canonical pathway (WNT/Beta-catenin pathway)
Paper: Drug Repurposing: Exploring Potential Anti-Cancer Strategies by Targeting Cancer Signalling Pathways. Natalia Haddad, et al. Biology (Basel). 2024 Jun;13(6). PMC11200741, F1
Possible Homo sapiens genes, matched automatically to the figure's text: LRP5, LRP6, GSK3B, APC, CTNNB1, LEF1

Caption: Overview of the canonical pathway (WNT/β-catenin pathway). (A) The signalling pathway is considered in the “OFF STATE” when no WNT ligands bind to their respective receptors, LRP5/6, and its co-receptor, Fz receptors. Consequently, no recruitment of the Dsh protein occurs, leading to the phosphorylation of β-catenin by the conserved destruction complex (APC, Axin, PP2A, GSK3β, and CK1α). This phosphorylation triggers the proteasomal degradation of β-catenin, inhibiting its ability to bind to the corresponding transcription factor, TCF/LEF, and regulating the expression of target genes (portrayed as red X). (B) The cascade is in the “ON STATE”, where WNT ligands bind to the Fz receptors and their LRP5/6 co-receptors, resulting in the recruitment of Dsh to the plasma membrane, disrupting the β-catenin destruction complex. This disruption allows β-catenin to accumulate in the cytoplasm and translocate into the nucleus, where it interacts with TCF/LEF, initiating the transcriptional expression of target genes such as C-MYC, C-JUN, and Cyclin D1 (portrayed as black arrow). This figure is an illustration by Haddad et al. and has not been published elsewhere
